A lipid-related gene of Saccharomyces cerevisiae S288c (LIPID MAPS Proteome Database).

EC Number: 3.2.1.10
KEGG pathways: Galactose metabolism; Metabolic pathways; Starch and sucrose metabolism
BioCyc pathways: glycogen degradation
Reactome pathways: Amino acid transport across the plasma membrane; SLC-mediated transmembrane transport; Transmembrane transport of small molecules; Transport of inorganic cations/anions and amino acids/oligopeptides
GO function: cation binding (IEA); oligo-1,6-glucosidase activity (IDA); sucrose alpha-glucosidase activity (IDA)
GO process: disaccharide catabolic process (IGI); maltose metabolic process (IEA)
GO component: cytoplasm (IEA)
Domains: Glycoside hydrolase superfamily; Glycoside hydrolase, catalytic domain; Glycoside hydrolase, family 13; Glycosyl hydrolase, family 13, all-beta; Glycosyl hydrolase, family 13, catalytic domain; Glycosyl hydrolase, family 13, subfamily, catalytic domain

Together, these records describe IMA4, oligo-1,6-glucosidase IMA4 (Saccharomyces cerevisiae S288c).